Kinase or kinase group: MAPK3 (mitogen activated protein kinase 3)
Species: Rattus norvegicus
Database: Phospho.ELM

Substrates and sites (1):
- Gja1 (gap junction protein, alpha 1): S255 DPYHATTGPLSPSKDCGSPKY; S279 NGCSSPTAPLSPMSPPGYKLV; S282 SSPTAPLSPMSPPGYKLVTGD; PMID 8631994, 15843167
